Equation: 17alpha-hydroxyprogesterone + reduced [NADPH--hemoprotein reductase] + O2 = androst-4-ene-3,17-dione + acetate + oxidized [NADPH--hemoprotein reductase] + H2O + 2 H(+)
Left side:
- 17alpha-hydroxyprogesterone [17α-hydroxyprogesterone]: CHEBI:17252; formula C21H30O3, charge 0; SMILES CC(=O)[C@@]1(O)CC[C@H]2[C@@H]3CCC4=CC(=O)CC[C@]4(C)[C@H]3CC[C@@]21C
- reduced [NADPH--hemoprotein reductase]: GENERIC:11964; reactive part FMNH2 (CHEBI:57618)
- O2 [dioxygen]: CHEBI:15379; formula O2, charge 0; SMILES O=O
Right side:
- androst-4-ene-3,17-dione: CHEBI:16422; formula C19H26O2, charge 0; SMILES C[C@]12CCC(=O)C=C1CC[C@@H]1[C@@H]2CC[C@]2(C)C(=O)CC[C@@H]12
- acetate: CHEBI:30089; formula C2H3O2, charge -1; SMILES CC(=O)[O-]
- oxidized [NADPH--hemoprotein reductase]: GENERIC:11965; reactive part FMN (CHEBI:58210)
- H2O [water]: CHEBI:15377; formula H2O, charge 0; SMILES O
- 2 x H(+) [hydron]: CHEBI:15378; formula H, charge 1; SMILES [H+]
Reaction SMILES (left to right): [H][C@@]12CCC3=CC(=O)CC[C@]3(C)[C@@]1([H])CC[C@@]1(C)[C@@]2([H])CC[C@]1(O)C(C)=O.CC1=C(C)C=C2C(=C1)NC1=C(NC(=O)NC1=O)N2C[C@H](O)[C@H](O)[C@H](O)COP(=O)([O-])[O-].O=O>>[H][C@@]12CCC3=CC(=O)CC[C@]3(C)[C@@]1([H])CC[C@]1(C)C(=O)CC[C@@]21[H].CC(=O)[O-].CC1=C(C)C=C2C(=C1)/N=C1/C(=O)[N-]C(=O)N=C1N2C[C@H](O)[C@H](O)[C@H](O)COP(=O)([O-])[O-].[H]O[H].[H+].[H+]
Status: approved, chemically balanced.
Specific form of: a C21-steroid + reduced [NADPH--hemoprotein reductase] + O2 = a 17alpha-hydroxy-C21-steroid + oxidized [NADPH--hemoprotein reductase] + H2O + H(+) (RHEA:65760)

Enzymes curated in Swiss-Prot (23 proteins, 23 organisms):
- Homo sapiens (Human): CYP17A1 (P05093; physiological direction left-to-right; experimental; PMID:22266943, PMID:27339894, PMID:36640554)
- Mus musculus (Mouse): Cyp17a1 (P27786; physiological direction left-to-right; experimental; PMID:36640554)
- Bison bison (American bison) (Bos bison): CYP17A1 (Q9GMC7; physiological direction left-to-right; by similarity)
- Bos taurus (Bovine): CYP17A1 (P05185; physiological direction left-to-right; by similarity)
- Capra hircus (Goat): CYP17A1 (Q9N0U7; physiological direction left-to-right; by similarity)
- Cavia porcellus (Guinea pig): CYP17A1 (Q64410; physiological direction left-to-right; by similarity)
- Equus caballus (Horse): CYP17A1 (Q95328; physiological direction left-to-right; by similarity)
- Felis catus (Cat) (Felis silvestris catus): CYP17A1 (Q9GMC8; physiological direction left-to-right; by similarity)
- Gallus gallus (Chicken): CYP17A1 (P12394; by similarity)
- Ictalurus punctatus (Channel catfish) (Silurus punctatus): cyp17a1 (O73853; by similarity)
- Macaca fascicularis (Crab-eating macaque) (Cynomolgus monkey): CYP17A1 (Q2XVA1; physiological direction left-to-right; by similarity)
- Macaca mulatta (Rhesus macaque): CYP17A1 (Q8HYM9; physiological direction left-to-right; by similarity)
- Mesocricetus auratus (Golden hamster): CYP17A1 (P70687; physiological direction left-to-right; by similarity)
- Oncorhynchus mykiss (Rainbow trout) (Salmo gairdneri): cyp17a1 (P30437; by similarity)
- Oryzias latipes (Japanese rice fish) (Japanese killifish): cyp17a1 (P70085; by similarity)
- Ovis aries (Sheep): CYP17A1 (Q29497; physiological direction left-to-right; by similarity)
- Pan troglodytes (Chimpanzee): CYP17A1 (Q8HYN1; physiological direction left-to-right; by similarity)
- Papio cynocephalus (Yellow baboon): CYP17A1 (Q8HYN0; physiological direction left-to-right; by similarity)
- Peromyscus leucopus (White-footed mouse): Cyp17a1 (Q91Z85; physiological direction left-to-right; by similarity)
- Rana dybowskii (Dybovsky's frog) (Korean brown frog): CYP17A1 (O57525; by similarity)
- Rattus norvegicus (Rat): Cyp17a1 (P11715; physiological direction left-to-right; by similarity)
- Squalus acanthias (Spiny dogfish): CYP17A1 (Q92113; by similarity)
- Sus scrofa (Pig): CYP17A1 (P19100; physiological direction left-to-right; by similarity)

Literature: PMID:18707589, PMID:26976652, PMID:12693981, PMID:22266943, PMID:9452426, PMID:26587646, PMID:26668369, PMID:17386955, PMID:27339894, PMID:4435747

Enzyme classification: EC 1.14.14.19, steroid 17alpha-monooxygenase; EC 1.14.14.32, 17alpha-hydroxyprogesterone deacetylase
Gene Ontology function: GO:0004508 steroid 17-alpha-monooxygenase activity
Cross-references: MetaCyc 4.1.2.30-RXN; KEGG R01841
Rhea entry RHEA:14753.
